Aha1p promotes nuclear import of Hsp82p after DNA damage
GO-CAM causal activity model. Organism: Saccharomyces cerevisiae S288C.
Gene products: AHA1, HSP82

Activities in causal order:
1. activity of AHA1 [mutant phenotype: PMID 36260391]
   is causally upstream of or within step 2 (protein import into nucleus) [mutant phenotype: PMID 36260391]

2. protein import into nucleus
   input: HSP82 [PMID 36260391]
   part of: DNA damage response [PMID 36260391]
Other statements:
- AHA1 (located in cytoplasm) [direct assay: PMID 36260391]
- AHA1 (located in nucleus) [direct assay: PMID 36260391]